Pathway figure: GPR54/GnRH signaling pathway in the HPG axis
Paper: The Traditional Chinese Medicine Fuyou Formula Alleviates Precocious Puberty by Inhibiting GPR54/GnRH in the Hypothalamus. Guo-liang Bai, et al. Front Pharmacol. 2020;11:596525. PMC7859969, F6

Caption: The GPR54/GnRH signaling pathway in the HPG axis. The Fy formula inhibits the gene expression of Kiss1, decreases the secretion of kisspeptin, and weakens the stimulating effect on the kisspeptin receptor GPR54. Gq/11 inhibits PLC, which reduces the hydrolysis of PIP2. This process leads to a decrease in the production of the second messenger DAG, which inhibits the downstream Erk1/2 signaling pathway, resulting in a decrease in GnRH secretion, weakening the stimulatory effect on the pituitary gland, reducing the secretion of LH and FSH, and inhibiting gonadal development.
